Organism: Homo sapiens
Source: CollecTRI2
Regulator class: transcription cofactor
Content: signed links from curated resources and from text mining of abstracts (ExTRI2); counts in brackets are statements of an increase or a decrease

Activated targets (5):
- MRGPRF (MAS related GPR family member F): ExTRI2; PMID 16314315
- TERC (telomerase RNA component): ExTRI2; PMID 19106100
- RBFOX2 (RNA binding fox-1 homolog 2): ExTRI2; PMID 24598729
- SETDB1 (SET domain bifurcated histone lysine methyltransferase 1): ExTRI2; PMID 30452683, 27732843, 26813693
- TERT (telomerase reverse transcriptase): ExTRI2 (2 up, 0 down); PMID 20543847, 19106100

Repressed targets (5):
- IL2 (interleukin 2): ExTRI2 (0 up, 4 down); PMID 31217192, 35110421
- IL21 (interleukin 21): ExTRI2 (0 up, 2 down); PMID 35110421, 31217192
- IL7R (interleukin 7 receptor): ExTRI2 (0 up, 2 down); PMID 35110421
- MACROD2 (mono-ADP ribosylhydrolase 2): ExTRI2; PMID 36010655
- SP7 (Sp7 transcription factor): ExTRI2 (0 up, 3 down); PMID 36901736

Targets with no sign in the literature, given a positive sign by the database's default rules (3):
- ITPR1 (inositol 1,4,5-trisphosphate receptor type 1): ExTRI2; PMID 28781772
- ITPR2 (inositol 1,4,5-trisphosphate receptor type 2): ExTRI2; PMID 28781772
- PACS2 (phosphofurin acidic cluster sorting protein 2): ExTRI2; PMID 28781772

Regulator: ATF7IP (activating transcription factor 7 interacting protein)
